Pathway: NAD(+) biosynthesis
Organism: Jannaschia sp. (strain CCS1)

Class: Cofactor biosynthesis

Sub-pathway: quinolinate from L-kynurenine
Step 3 of 3: 3-hydroxyanthranilate 3,4-dioxygenase, gene nbaC (Jann_1447), UniProt Q28SE8, EC 1.13.11.6
  3-hydroxyanthranilate + O2 = (2Z,4Z)-2-amino-3-carboxymuconate 6-semialdehyde [RHEA:17953]
  Cofactors: Fe(2+)
  Function: Catalyzes the oxidative ring opening of 3-hydroxyanthranilate to 2-amino-3-carboxymuconate semialdehyde, which spontaneously cyclizes to quinolinate.
  Evidence for the pathway: by sequence model
